Type: complex
Organism: Homo sapiens

Curated causal relations that act on it:
- CSF2 (Granulocyte-macrophage colony-stimulating factor) up-regulates [this complex] by binding.
  Evidence (PMID 9680354; Homo sapiens, monocyte, skeletal muscle): GM-CSF elicits these diverse responses through the GM-CSF receptor (GMR).
- BCR-ABL (fusion protein) up-regulates the activity of [this complex] by phosphorylation.
  Evidence (PMID 14500898; Mus musculus, bone marrow stem cell): This up-regulation required BCR-ABL tyrosine kinase activity and led to IL-3Rbetac/beta chain tyrosine phosphorylation in the absence of detectable IL-3 production. These results suggested that cytokine-independent IL-3 receptor activation could be a dominant signaling component in BCR-ABL-induced leukemogenesis. However, the IL-3Rβc/β chain could act as a cofactor in BCR-ABL-induced leukemogenesis by activation of its many known oncogenic signaling pathways.
  Evidence (PMID 8758906; Homo sapiens, M-07E cell): We demonstrated that Bcr-Abl co-immunoprecipitates with, and constitutively phosphorylates, the common βc,subunit of the interleukin 3 and granulocyte/macrophage-colony stimulating factor receptors.We demonstrate that Bcr-Abl interacts with the common βc subunit of the IL-3 family of receptors and phosphorylates it on tyrosine.
- JAK2 (Tyrosine-protein kinase JAK2) up-regulates the activity of [this complex] by phosphorylation.
  Evidence (PMID 8977526; Homo sapiens, macrophage): JAK2 is a primary kinase regulating all the known activities of GM-CSF. JAK2 mediates GM-CSF induced c-fos activation through receptor phosphorylation and Shc/PTP 1D activation.
  Evidence (PMID 19436055; Homo sapiens, monocyte, skeletal muscle): The GM-CSF receptor does not have intrinsic tyrosine kinase activity, but associates with the tyrosine kinase Jak2 that is required for βc transphosphorylation and the initiation of signaling and biological activity
- CSF2RA (Granulocyte-macrophage colony-stimulating factor receptor subunit alpha) is a component of [this complex].
  Evidence (PMID 9680354; Homo sapiens): The high-affinity GMR is known to be composed of a specific ligand-binding alpha subunit (GMRα) and a common beta subunit (βc), which is also a component of the interleukins-3 (IL-3) and -5 (IL-5) receptors.
- CSF2RB (Cytokine receptor common subunit beta) is a component of [this complex].
  Evidence (PMID 9680354; Homo sapiens, monocyte, skeletal muscle): The high-affinity GMR is known to be composed of a specific ligand-binding alpha subunit (GMRα) and a common beta subunit (βc), which is also a component of the interleukins-3 (IL-3) and -5 (IL-5) receptors.

Regulated entity: CSF2RA/CSF2RB
Identifier: SIGNOR-C212
Members: CSF2RA, CSF2RB